Members of one enzyme class:

- 7-methylxanthosine synthase. xanthosine + S-adenosyl-L-methionine = 7-methylxanthosine + S-adenosyl-L-homocysteine
- theobromine synthase. 7-methylxanthine + S-adenosyl-L-methionine = theobromine + S-adenosyl-L-homocysteine + H(+)
- caffeine synthase. (1) theobromine + S-adenosyl-L-methionine = caffeine + S-adenosyl-L-homocysteine + H(+). (2) 1,7-dimethylxanthine + S-adenosyl-L-methionine = caffeine + S-adenosyl-L-homocysteine + H(+). (3) 7-methylxanthine + S-adenosyl-L-methionine = theobromine + S-adenosyl-L-homocysteine + H(+)
- dimethylglycine N-methyltransferase. N,N-dimethylglycine + S-adenosyl-L-methionine = glycine betaine + S-adenosyl-L-homocysteine + H(+)
- glycine/sarcosine/dimethylglycine N-methyltransferase. glycine + 3 S-adenosyl-L-methionine = glycine betaine + 3 S-adenosyl-L-homocysteine + 3 H(+)
- demethylmenaquinone methyltransferase. a 2-demethylmenaquinol + S-adenosyl-L-methionine = a menaquinol + S-adenosyl-L-homocysteine + H(+)
- demethylrebeccamycin-D-glucose O-methyltransferase. 4'-demethylrebeccamycin + S-adenosyl-L-methionine = rebeccamycin + S-adenosyl-L-homocysteine + H(+)
- methyl halide transferase. iodide + S-adenosyl-L-methionine = iodomethane + S-adenosyl-L-homocysteine
- 23S rRNA (uridine(2552)-2'-O)-methyltransferase. uridine(2552) in 23S rRNA + S-adenosyl-L-methionine = 2'-O-methyluridine(2552) in 23S rRNA + S-adenosyl-L-homocysteine + H(+)
- 27S pre-rRNA (guanosine(2922)-2'-O)-methyltransferase. guanosine(2922) in 27S pre-rRNA + S-adenosyl-L-methionine = 2'-O-methylguanosine(2922) in 27S pre-rRNA + S-adenosyl-L-homocysteine + H(+)
- 21S rRNA (uridine(2791)-2'-O)-methyltransferase. uridine(2791) in 21S rRNA + S-adenosyl-L-methionine = 2'-O-methyluridine(2791) in 21S rRNA + S-adenosyl-L-homocysteine + H(+)
- tricetin 3',4',5'-O-trimethyltransferase. tricetin + 3 S-adenosyl-L-methionine = 3',4',5'-O-trimethyltricetin + 3 S-adenosyl-L-homocysteine + 3 H(+)
- 16S rRNA (guanine(527)-N(7))-methyltransferase. guanosine(527) in 16S rRNA + S-adenosyl-L-methionine = N(7)-methylguanosine(527) in 16S rRNA + S-adenosyl-L-homocysteine
- 16S rRNA (guanine(966)-N(2))-methyltransferase. guanosine(966) in 16S rRNA + S-adenosyl-L-methionine = N(2)-methylguanosine(966) in 16S rRNA + S-adenosyl-L-homocysteine + H(+)
- 16S rRNA (guanine(1207)-N(2))-methyltransferase. guanosine(1207) in 16S rRNA + S-adenosyl-L-methionine = N(2)-methylguanosine(1207) in 16S rRNA + S-adenosyl-L-homocysteine + H(+)
- 23S rRNA (guanine(2445)-N(2))-methyltransferase. guanosine(2445) in 23S rRNA + S-adenosyl-L-methionine = N(2)-methylguanosine(2445) in 23S rRNA + S-adenosyl-L-homocysteine + H(+)
- 23S rRNA (guanine(1835)-N(2))-methyltransferase. guanosine(1835) in 23S rRNA + S-adenosyl-L-methionine = N(2)-methylguanosine(1835) in 23S rRNA + S-adenosyl-L-homocysteine + H(+)
- tricin synthase. tricetin + 2 S-adenosyl-L-methionine = 3',5'-di-O-methyltricetin + 2 S-adenosyl-L-homocysteine + 2 H(+)
- 16S rRNA (cytosine(967)-C(5))-methyltransferase. cytidine(967) in 16S rRNA + S-adenosyl-L-methionine = 5-methylcytidine(967) in 16S rRNA + S-adenosyl-L-homocysteine + H(+)
- 23S rRNA (pseudouridine(1915)-N(3))-methyltransferase. pseudouridine(1915) in 23S rRNA + S-adenosyl-L-methionine = N(3)-methylpseudouridine(1915) in 23S rRNA + S-adenosyl-L-homocysteine + H(+)
- 16S rRNA (cytosine(1407)-C(5))-methyltransferase. cytidine(1407) in 16S rRNA + S-adenosyl-L-methionine = 5-methylcytidine(1407) in 16S rRNA + S-adenosyl-L-homocysteine + H(+)
- 16S rRNA (guanine(1405)-N(7))-methyltransferase. guanosine(1405) in 16S rRNA + S-adenosyl-L-methionine = N(7)-methylguanosine(1405) in 16S rRNA + S-adenosyl-L-homocysteine
- 16S rRNA (adenine(1408)-N(1))-methyltransferase. adenosine(1408) in 16S rRNA + S-adenosyl-L-methionine = N(1)-methyladenosine(1408) in 16S rRNA + S-adenosyl-L-homocysteine + H(+)
- 23S rRNA (adenine(1618)-N(6))-methyltransferase. adenosine(1618) in 23S rRNA + S-adenosyl-L-methionine = N(6)-methyladenosine(1618) in 23S rRNA + S-adenosyl-L-homocysteine + H(+)
- 16S rRNA (adenine(1518)-N(6)/adenine(1519)-N(6))-dimethyltransferase. adenosine(1518)/adenosine(1519) in 16S rRNA + 4 S-adenosyl-L-methionine = N(6)-dimethyladenosine(1518)/N(6)-dimethyladenosine(1519) in 16S rRNA + 4 S-adenosyl-L-homocysteine + 4 H(+)
- 18S rRNA (adenine(1779)-N(6)/adenine(1780)-N(6))-dimethyltransferase. adenosine(1779)/adenosine(1780) in 18S rRNA + 4 S-adenosyl-L-methionine = N(6)-dimethyladenosine(1779)/N(6)-dimethyladenosine(1780) in 18S rRNA + 4 S-adenosyl-L-homocysteine + 4 H(+)
- 23S rRNA (adenine(2085)-N(6))-dimethyltransferase. adenosine(2085) in 23S rRNA + 2 S-adenosyl-L-methionine = N(6)-dimethyladenosine(2085) in 23S rRNA + 2 S-adenosyl-L-homocysteine + 2 H(+)
- 23S rRNA (guanosine(2251)-2'-O)-methyltransferase. guanosine(2251) in 23S rRNA + S-adenosyl-L-methionine = 2'-O-methylguanosine(2251) in 23S rRNA + S-adenosyl-L-homocysteine + H(+)
- 23S rRNA (cytidine(2498)-2'-O)-methyltransferase. cytidine(2498) in 23S rRNA + S-adenosyl-L-methionine = 2'-O-methylcytidine(2498) in 23S rRNA + S-adenosyl-L-homocysteine + H(+)
- 23S rRNA (guanine(745)-N(1))-methyltransferase. guanosine(745) in 23S rRNA + S-adenosyl-L-methionine = N(1)-methylguanosine(745) in 23S rRNA + S-adenosyl-L-homocysteine + H(+)
- 23S rRNA (guanine(748)-N(1))-methyltransferase. guanosine(748) in 23S rRNA + S-adenosyl-L-methionine = N(1)-methylguanosine(748) in 23S rRNA + S-adenosyl-L-homocysteine + H(+)
- 23S rRNA (uracil(747)-C(5))-methyltransferase. uridine(747) in 23S rRNA + S-adenosyl-L-methionine = 5-methyluridine(747) in 23S rRNA + S-adenosyl-L-homocysteine + H(+)
- 23S rRNA (uracil(1939)-C(5))-methyltransferase. uridine(1939) in 23S rRNA + S-adenosyl-L-methionine = 5-methyluridine(1939) in 23S rRNA + S-adenosyl-L-homocysteine + H(+)
- 23S rRNA (cytosine(1962)-C(5))-methyltransferase. cytidine(1962) in 23S rRNA + S-adenosyl-L-methionine = 5-methylcytidine(1962) in 23S rRNA + S-adenosyl-L-homocysteine + H(+)
- 23S rRNA (adenine(2503)-C(2))-methyltransferase. (1) adenosine(2503) in 23S rRNA + 2 reduced [2Fe-2S]-[ferredoxin] + 2 S-adenosyl-L-methionine = 2-methyladenosine(2503) in 23S rRNA + 5'-deoxyadenosine + L-methionine + 2 oxidized [2Fe-2S]-[ferredoxin] + S-adenosyl-L-homocysteine. (2) adenosine(37) in tRNA + 2 reduced [2Fe-2S]-[ferredoxin] + 2 S-adenosyl-L-methionine = 2-methyladenosine(37) in tRNA + 5'-deoxyadenosine + L-methionine + 2 oxidized [2Fe-2S]-[ferredoxin] + S-adenosyl-L-homocysteine
- 16S rRNA (uracil(1498)-N(3))-methyltransferase. uridine(1498) in 16S rRNA + S-adenosyl-L-methionine = N(3)-methyluridine(1498) in 16S rRNA + S-adenosyl-L-homocysteine + H(+)
- Deleted entry
- cobalt-precorrin-5B (C(1))-methyltransferase. Co-precorrin-5B + S-adenosyl-L-methionine = Co-precorrin-6A + S-adenosyl-L-homocysteine
- cobalt-precorrin-6B (C(15))-methyltransferase [decarboxylating]. Co-precorrin-6B + S-adenosyl-L-methionine = Co-precorrin-7 + S-adenosyl-L-homocysteine + CO2
- malonyl-[acyl-carrier protein] O-methyltransferase. malonyl-[ACP] + S-adenosyl-L-methionine = malonyl-[ACP] methyl ester + S-adenosyl-L-homocysteine
- 16S rRNA (cytidine(1402)-2'-O)-methyltransferase. cytidine(1402) in 16S rRNA + S-adenosyl-L-methionine = 2'-O-methylcytidine(1402) in 16S rRNA + S-adenosyl-L-homocysteine + H(+)
- 16S rRNA (cytosine(1402)-N(4))-methyltransferase. cytidine(1402) in 16S rRNA + S-adenosyl-L-methionine = N(4)-methylcytidine(1402) in 16S rRNA + S-adenosyl-L-homocysteine + H(+)
- tRNA (cytidine(32)/uridine(32)-2'-O)-methyltransferase. (1) cytidine(32) in tRNA + S-adenosyl-L-methionine = 2'-O-methylcytidine(32) in tRNA + S-adenosyl-L-homocysteine + H(+). (2) uridine(32) in tRNA + S-adenosyl-L-methionine = 2'-O-methyluridine(32) in tRNA + S-adenosyl-L-homocysteine + H(+)
- 2-methoxy-6-polyprenyl-1,4-benzoquinol methylase. a 2-methoxy-6-(all-trans-polyprenyl)benzene-1,4-diol + S-adenosyl-L-methionine = a 5-methoxy-2-methyl-3-(all-trans-polyprenyl)benzene-1,4-diol + S-adenosyl-L-homocysteine + H(+)
- multisite-specific tRNA:(cytosine-C(5))-methyltransferase. (1) cytidine(34) in tRNA precursor + S-adenosyl-L-methionine = 5-methylcytidine(34) in tRNA precursor + S-adenosyl-L-homocysteine + H(+). (2) cytidine(40) in tRNA precursor + S-adenosyl-L-methionine = 5-methylcytidine(40) in tRNA precursor + S-adenosyl-L-homocysteine + H(+). (3) cytidine(48) in tRNA + S-adenosyl-L-methionine = 5-methylcytidine(48) in tRNA + S-adenosyl-L-homocysteine + H(+). (4) cytidine(49) in tRNA + S-adenosyl-L-methionine = 5-methylcytidine(49) in tRNA + S-adenosyl-L-homocysteine + H(+)
- tRNA (cytosine(34)-C(5))-methyltransferase. cytidine(34) in tRNA precursor + S-adenosyl-L-methionine = 5-methylcytidine(34) in tRNA precursor + S-adenosyl-L-homocysteine + H(+)
- tRNA (cytosine(38)-C(5))-methyltransferase. cytidine(38) in tRNA + S-adenosyl-L-methionine = 5-methylcytidine(38) in tRNA + S-adenosyl-L-homocysteine + H(+)
- tRNA (cytidine(32)/guanosine(34)-2'-O)-methyltransferase. cytidine(32)/guanosine(34) in tRNA + 2 S-adenosyl-L-methionine = 2'-O-methylcytidine(32)/2'-O-methylguanosine(34) in tRNA + 2 S-adenosyl-L-homocysteine + 2 H(+)
- tRNA (cytidine(56)-2'-O)-methyltransferase. cytidine(56) in tRNA + S-adenosyl-L-methionine = 2'-O-methylcytidine(56) in tRNA + S-adenosyl-L-homocysteine + H(+)
- tRNA (cytidine(34)-2'-O)-methyltransferase. (1) cytidine(34) in tRNA + S-adenosyl-L-methionine = 2'-O-methylcytidine(34) in tRNA + S-adenosyl-L-homocysteine + H(+). (2) 5-carboxymethylaminomethyluridine(34) in tRNA(Leu) + S-adenosyl-L-methionine = 5-carboxymethylaminomethyl-2'-O-methyluridine(34) in tRNA(Leu) + S-adenosyl-L-homocysteine + H(+)
- 23S rRNA (uridine(2479)-2'-O)-methyltransferase. uridine(2479) in 23S rRNA + S-adenosyl-L-methionine = 2'-O-methyluridine(2479) in 23S rRNA + S-adenosyl-L-homocysteine + H(+)
- 23S rRNA (guanine(2535)-N(1))-methyltransferase. guanosine(2535) in 23S rRNA + S-adenosyl-L-methionine = N(1)-methylguanosine(2535) in 23S rRNA + S-adenosyl-L-homocysteine + H(+)
- demethylspheroidene O-methyltransferase. demethylspheroidene + S-adenosyl-L-methionine = spheroidene + S-adenosyl-L-homocysteine + H(+)
- tRNA(Ser) (uridine(44)-2'-O)-methyltransferase. uridine(44) in tRNA(Ser) + S-adenosyl-L-methionine = 2'-O-methyluridine(44) in tRNA(Ser) + S-adenosyl-L-homocysteine + H(+)
- 2,7,4'-trihydroxyisoflavanone 4'-O-methyltransferase. (2R,3S)-2,4',7-trihydroxyisoflavanone + S-adenosyl-L-methionine = (2R,3S)-2,7-dihydroxy-4'-methoxyisoflavanone + S-adenosyl-L-homocysteine + H(+)
- tRNA (guanine(10)-N(2))-dimethyltransferase. guanosine(10) in tRNA + 2 S-adenosyl-L-methionine = N(2)-dimethylguanosine(10) in tRNA + 2 S-adenosyl-L-homocysteine + 2 H(+)
- tRNA (guanine(10)-N(2))-methyltransferase. guanosine(10) in tRNA + S-adenosyl-L-methionine = N(2)-methylguanosine(10) in tRNA + S-adenosyl-L-homocysteine + H(+)
- tRNA (guanine(26)-N(2)/guanine(27)-N(2))-dimethyltransferase. guanosine(26)/guanosine(27) in tRNA + 4 S-adenosyl-L-methionine = N(2)-dimethylguanosine(26)/N(2)-dimethylguanosine(27) in tRNA + 4 S-adenosyl-L-homocysteine + 4 H(+)
- tRNA (guanine(26)-N(2))-dimethyltransferase. guanosine(26) in tRNA + 2 S-adenosyl-L-methionine = N(2)-dimethylguanosine(26) in tRNA + 2 S-adenosyl-L-homocysteine + 2 H(+)
- tRNA (adenine(22)-N(1))-methyltransferase. adenosine(22) in tRNA + S-adenosyl-L-methionine = N(1)-methyladenosine(22) in tRNA + S-adenosyl-L-homocysteine + H(+)
- tRNA (adenine(9)-N(1))-methyltransferase. adenosine(9) in tRNA + S-adenosyl-L-methionine = N(1)-methyladenosine(9) in tRNA + S-adenosyl-L-homocysteine + H(+)
- tRNA (adenine(57)-N(1)/adenine(58)-N(1))-methyltransferase. adenosine(57)/adenosine(58) in tRNA + 2 S-adenosyl-L-methionine = N(1)-methyladenosine(57)/N(1)-methyladenosine(58) in tRNA + 2 S-adenosyl-L-homocysteine + 2 H(+)
- tRNA (adenine(58)-N(1))-methyltransferase. adenosine(58) in tRNA + S-adenosyl-L-methionine = N(1)-methyladenosine(58) in tRNA + S-adenosyl-L-homocysteine + H(+)
- tRNA (guanine(9)-N(1))-methyltransferase. guanosine(9) in tRNA + S-adenosyl-L-methionine = N(1)-methylguanosine(9) in tRNA + S-adenosyl-L-homocysteine + H(+)
- 2-polyprenyl-6-hydroxyphenol methylase. a 3-(all-trans-polyprenyl)benzene-1,2-diol + S-adenosyl-L-methionine = a 2-methoxy-6-(all-trans-polyprenyl)phenol + S-adenosyl-L-homocysteine + H(+)
- tRNA1(Val) (adenine(37)-N(6))-methyltransferase. adenosine(37) in tRNA1(Val) + S-adenosyl-L-methionine = N(6)-methyladenosine(37) in tRNA1(Val) + S-adenosyl-L-homocysteine + H(+)
- 23S rRNA (adenine(2503)-C(8))-methyltransferase. adenosine(2503) in 23S rRNA + 2 reduced [2Fe-2S]-[ferredoxin] + 2 S-adenosyl-L-methionine = 8-methyladenosine(2503) in 23S rRNA + 5'-deoxyadenosine + L-methionine + 2 oxidized [2Fe-2S]-[ferredoxin] + S-adenosyl-L-homocysteine
- tRNA:m(4)X modification enzyme. (1) cytidine(4) in tRNA(Pro) + S-adenosyl-L-methionine = 2'-O-methylcytidine(4) in tRNA(Pro) + S-adenosyl-L-homocysteine + H(+). (2) cytidine(4) in tRNA(Gly)(GCC) + S-adenosyl-L-methionine = 2'-O-methylcytidine(4) in tRNA(Gly)(GCC) + S-adenosyl-L-homocysteine + H(+). (3) adenosine(4) in tRNA(His) + S-adenosyl-L-methionine = 2'-O-methyladenosine(4) in tRNA(His) + S-adenosyl-L-homocysteine + H(+)
- 23S rRNA (cytidine(1920)-2'-O)-methyltransferase. cytidine(1920) in 23S rRNA + S-adenosyl-L-methionine = 2'-O-methylcytidine(1920) in 23S rRNA + S-adenosyl-L-homocysteine + H(+)
- 16S rRNA (cytidine(1409)-2'-O)-methyltransferase. cytidine(1409) in 16S rRNA + S-adenosyl-L-methionine = 2'-O-methylcytidine(1409) in 16S rRNA + S-adenosyl-L-homocysteine + H(+)
- tRNA (guanine(37)-N(1))-methyltransferase. guanosine(37) in tRNA + S-adenosyl-L-methionine = N(1)-methylguanosine(37) in tRNA + S-adenosyl-L-homocysteine + H(+)
- tRNA (carboxymethyluridine(34)-5-O)-methyltransferase. 5-(carboxymethyl)uridine(34) in tRNA + S-adenosyl-L-methionine = 5-(2-methoxy-2-oxoethyl)uridine(34) in tRNA + S-adenosyl-L-homocysteine
- 23S rRNA (adenosine(1067)-2'-O)-methyltransferase. adenosine(1067) in 23S rRNA + S-adenosyl-L-methionine = 2'-O-methyladenosine(1067) in 23S rRNA + S-adenosyl-L-homocysteine + H(+)
- flavonoid 4'-O-methyltransferase. a 4'-hydroxyflavanone + S-adenosyl-L-methionine = a 4'-methoxyflavanone + S-adenosyl-L-homocysteine + H(+)
- naringenin 7-O-methyltransferase. (2S)-naringenin + S-adenosyl-L-methionine = (2S)-sakuranetin + S-adenosyl-L-homocysteine + H(+)
- [phosphatase 2A protein]-leucine-carboxy methyltransferase. [phosphatase 2A protein]-C-terminal L-leucine + S-adenosyl-L-methionine = [phosphatase 2A protein]-C-terminal L-leucine methyl ester + S-adenosyl-L-homocysteine
- dTDP-3-amino-3,4,6-trideoxy-alpha-D-glucopyranose N,N-dimethyltransferase. dTDP-3-amino-3,4,6-trideoxy-alpha-D-glucose + 2 S-adenosyl-L-methionine = dTDP-alpha-D-desosamine + 2 S-adenosyl-L-homocysteine + 2 H(+)
- dTDP-3-amino-3,6-dideoxy-alpha-D-glucopyranose N,N-dimethyltransferase. dTDP-3-amino-3,6-dideoxy-alpha-D-glucose + 2 S-adenosyl-L-methionine = dTDP-alpha-D-mycaminose + 2 S-adenosyl-L-homocysteine + 2 H(+)
- dTDP-3-amino-3,6-dideoxy-alpha-D-galactopyranose N,N-dimethyltransferase. dTDP-3-amino-3,6-dideoxy-alpha-D-galactopyranose + 2 S-adenosyl-L-methionine = dTDP-D-ravidosamine + 2 S-adenosyl-L-homocysteine + 2 H(+)
- mycinamicin III 3''-O-methyltransferase. mycinamicin III + S-adenosyl-L-methionine = mycinamicin IV + S-adenosyl-L-homocysteine + H(+)
- mycinamicin VI 2''-O-methyltransferase. mycinamicin VI + S-adenosyl-L-methionine = mycinamicin III + S-adenosyl-L-homocysteine + H(+)
- L-olivosyl-oleandolide 3-O-methyltransferase. L-olivosyl-oleandolide + S-adenosyl-L-methionine = L-oleandrosyl-oleandolide + S-adenosyl-L-homocysteine + H(+)
- trans-resveratrol di-O-methyltransferase. trans-resveratrol + 2 S-adenosyl-L-methionine = pterostilbene + 2 S-adenosyl-L-homocysteine + 2 H(+)
- 2,4,7-trihydroxy-1,4-benzoxazin-3-one-glucoside 7-O-methyltransferase. TRIBOA beta-D-glucoside + S-adenosyl-L-methionine = DIMBOA beta-D-glucoside + S-adenosyl-L-homocysteine + H(+)
- 16S rRNA (guanine(1516)-N(2))-methyltransferase. guanosine(1516) in 16S rRNA + S-adenosyl-L-methionine = N(2)-methylguanosine(1516) in 16S rRNA + S-adenosyl-L-homocysteine + H(+)
- 5-guanidino-2-oxopentanoate (3R)-methyltransferase. 5-guanidino-2-oxopentanoate + S-adenosyl-L-methionine = (3R)-5-guanidino-3-methyl-2-oxopentanoate + S-adenosyl-L-homocysteine + H(+)
- protein N-terminal methyltransferase. (1) N-terminal L-alanyl-L-prolyl-L-lysyl-[protein] + 3 S-adenosyl-L-methionine = N-terminal N,N,N-trimethyl-L-alanyl-L-prolyl-L-lysyl-[protein] + 3 S-adenosyl-L-homocysteine + 3 H(+). (2) N-terminal L-seryl-L-prolyl-L-lysyl-[protein] + 3 S-adenosyl-L-methionine = N-terminal N,N,N-trimethyl-L-seryl-L-prolyl-L-lysyl-[protein] + 3 S-adenosyl-L-homocysteine + 3 H(+). (3) N-terminal L-prolyl-L-prolyl-L-lysyl-[protein] + 2 S-adenosyl-L-methionine = N-terminal N,N-dimethyl-L-prolyl-L-prolyl-L-lysyl-[protein] + 2 S-adenosyl-L-homocysteine + 2 H(+)
- 5-methyltetrahydrosarcinapterin:corrinoid/iron-sulfur protein Co-methyltransferase. 5,6,7,8-tetrahydrosarcinapterin + methyl-Co(III)-[corrinoid Fe-S protein] = 5-methyltetrahydrosarcinapterin + Co(I)-[corrinoid Fe-S protein] + H(+)
- [methyl-Co(III) methanol-specific corrinoid protein]:coenzyme M methyltransferase. methyl-Co(III)-[methanol-specific corrinoid protein] + coenzyme M = Co(I)-[methanol-specific corrinoid protein] + methyl-coenzyme M + H(+)
- [methyl-Co(III) methylamine-specific corrinoid protein]:coenzyme M methyltransferase. methyl-Co(III)-[methylamine-specific corrinoid protein] + coenzyme M = Co(I)-[methylamine-specific corrinoid protein] + methyl-coenzyme M + H(+)
- [methylamine--corrinoid protein] Co-methyltransferase. Co(I)-[methylamine-specific corrinoid protein] + methylamine + H(+) = methyl-Co(III)-[methylamine-specific corrinoid protein] + NH4(+)
- [dimethylamine--corrinoid protein] Co-methyltransferase. Co(I)-[dimethylamine-specific corrinoid protein] + dimethylamine + H(+) = methyl-Co(III)-[dimethylamine-specific corrinoid protein] + methylamine
- [trimethylamine--corrinoid protein] Co-methyltransferase. Co(I)-[trimethylamine-specific corrinoid protein] + trimethylamine + H(+) = methyl-Co(III)-[trimethylamine-specific corrinoid protein] + dimethylamine
- methylated-thiol--coenzyme M methyltransferase. methanethiol + coenzyme M = methyl-coenzyme M + hydrogen sulfide + H(+)
- tetramethylammonium--corrinoid protein Co-methyltransferase. tetramethylammonium + Co(I)-[tetramethylammonium-specific corrinoid protein] + H(+) = methyl-Co(III)-[tetramethylammonium-specific corrinoid protein] + trimethylamine
- [methyl-Co(III) tetramethylammonium-specific corrinoid protein]:coenzyme M methyltransferase. methyl-Co(III)-[tetramethylammonium-specific corrinoid protein] + coenzyme M = Co(I)-[tetramethylammonium-specific corrinoid protein] + methyl-coenzyme M + H(+)
- erythromycin 3''-O-methyltransferase. (1) erythromycin C + S-adenosyl-L-methionine = erythromycin A + S-adenosyl-L-homocysteine + H(+). (2) erythromycin D + S-adenosyl-L-methionine = erythromycin B + S-adenosyl-L-homocysteine + H(+)
- geranyl diphosphate 2-C-methyltransferase. (2E)-geranyl diphosphate + S-adenosyl-L-methionine = (E)-2-methylgeranyl diphosphate + S-adenosyl-L-homocysteine + H(+)
- tRNA (guanine(6)-N(2))-methyltransferase. guanosine(6) in tRNA + S-adenosyl-L-methionine = N(2)-methylguanosine(6) in tRNA + S-adenosyl-L-homocysteine + H(+)
- tRNA (pseudouridine(54)-N(1))-methyltransferase. pseudouridine(54) in tRNA + S-adenosyl-L-methionine = N(1)-methylpseudouridine(54) in tRNA + S-adenosyl-L-homocysteine + H(+)
- 5-methyltetrahydrofolate:corrinoid/iron-sulfur protein Co-methyltransferase. methyl-Co(III)-[corrinoid Fe-S protein] + (6S)-5,6,7,8-tetrahydrofolate = Co(I)-[corrinoid Fe-S protein] + (6S)-5-methyl-5,6,7,8-tetrahydrofolate + H(+)
- [fructose-bisphosphate aldolase]-lysine N-methyltransferase. [fructose-bisphosphate aldolase]-L-lysine + 3 S-adenosyl-L-methionine = [fructose-bisphosphate aldolase]-N(6),N(6),N(6)-trimethyl-L-lysine + 3 S-adenosyl-L-homocysteine + 3 H(+)
- rRNA small subunit pseudouridine methyltransferase Nep1. pseudouridine(1191) in yeast 18S rRNA + S-adenosyl-L-methionine = N(1)-methylpseudouridine(1191) in yeast 18S rRNA + S-adenosyl-L-homocysteine + H(+)
- 4-dimethylallyltryptophan N-methyltransferase. 4-(3-methylbut-2-enyl)-L-tryptophan + S-adenosyl-L-methionine = 4-(3-methylbut-2-enyl)-L-abrine + S-adenosyl-L-homocysteine + H(+)
- squalene methyltransferase. squalene + 2 S-adenosyl-L-methionine = 3,22-dimethyl-1,2,23,24-tetradehydro-2,3,22,23-tetrahydrosqualene + 2 S-adenosyl-L-homocysteine + 2 H(+)
- botryococcene C-methyltransferase. C30 botryococcene + 2 S-adenosyl-L-methionine = 3,20-dimethyl-1,2,21,22-tetradehydro-2,3,20,21-tetrahydrobotryococcene + 2 S-adenosyl-L-homocysteine + 2 H(+)
- 23S rRNA (guanine(2069)-N(7))-methyltransferase. guanosine(2069) in 23S rRNA + S-adenosyl-L-methionine = N(2)-methylguanosine(2069) in 23S rRNA + S-adenosyl-L-homocysteine + H(+)
- tellurite methyltransferase. tellurite + S-adenosyl-L-methionine = methanetellurite + S-adenosyl-L-homocysteine
- 23S rRNA (adenine(2030)-N(6))-methyltransferase. adenosine(2030) in 23S rRNA + S-adenosyl-L-methionine = N(6)-methyladenosine(2030) in 23S rRNA + S-adenosyl-L-homocysteine + H(+)
- flavonoid 3',5'-methyltransferase. (1) S-adenosyl-L-methionine + a 3'-hydroxyflavonoid = S-adenosyl-L-homocysteine + a 3'-methoxyflavonoid. (2) S-adenosyl-L-methionine + a 5'-hydroxy-3'-methoxyflavonoid = S-adenosyl-L-homocysteine + a 3',5'-dimethoxyflavonoid
- tRNA(Thr) (cytosine(32)-N(3))-methyltransferase. (1) cytidine(32) in tRNA(Thr) + S-adenosyl-L-methionine = N(3)-methylcytidine(32) in tRNA(Thr) + S-adenosyl-L-homocysteine + H(+). (2) cytidine(32) in tRNA(Ser) + S-adenosyl-L-methionine = N(3)-methylcytidine(32) in tRNA(Ser) + S-adenosyl-L-homocysteine + H(+)
- dimethylsulfoniopropionate demethylase. S,S-dimethyl-beta-propiothetin + (6S)-5,6,7,8-tetrahydrofolate = 3-(methylsulfanyl)propanoate + (6S)-5-methyl-5,6,7,8-tetrahydrofolate + H(+)
- (+)-6a-hydroxymaackiain 3-O-methyltransferase. (+)-6a-hydroxymaackiain + S-adenosyl-L-methionine = (+)-pisatin + S-adenosyl-L-homocysteine + H(+)
- cobalt-precorrin-4 methyltransferase. Co-precorrin-4 + S-adenosyl-L-methionine = Co-precorrin-5A + S-adenosyl-L-homocysteine + H(+)
- cobalt-factor III methyltransferase. Co(II)-factor III + AH2 + S-adenosyl-L-methionine = Co-precorrin-4 + A + S-adenosyl-L-homocysteine
- benzoate O-methyltransferase. benzoate + S-adenosyl-L-methionine = methyl benzoate + S-adenosyl-L-homocysteine
- salicylate carboxymethyltransferase. salicylate + S-adenosyl-L-methionine = methyl salicylate + S-adenosyl-L-homocysteine
- gibberellin A9 O-methyltransferase. gibberellin A9 + S-adenosyl-L-methionine = O-methyl gibberellin A9 + S-adenosyl-L-homocysteine
- gibberellin A4 carboxyl methyltransferase. gibberellin A4 + S-adenosyl-L-methionine = O-methyl gibberellin A4 + S-adenosyl-L-homocysteine
- anthranilate O-methyltransferase. anthranilate + S-adenosyl-L-methionine = O-methyl anthranilate + S-adenosyl-L-homocysteine
- indole-3-acetate O-methyltransferase. (indol-3-yl)acetate + S-adenosyl-L-methionine = methyl (indol-3-yl)acetate + S-adenosyl-L-homocysteine
- trans-anol O-methyltransferase. (1) (E)-anol + S-adenosyl-L-methionine = (E)-anethole + S-adenosyl-L-homocysteine + H(+). (2) (E)-isoeugenol + S-adenosyl-L-methionine = (E)-isomethyleugenol + S-adenosyl-L-homocysteine + H(+)
- selenocysteine Se-methyltransferase. S-methyl-L-methionine + L-selenocysteine = Se-methyl-L-selenocysteine + L-methionine + H(+)
- phenylpyruvate C(3)-methyltransferase. 3-phenylpyruvate + S-adenosyl-L-methionine = (3S)-2-oxo-3-phenylbutanoate + S-adenosyl-L-homocysteine + H(+)
- tRNA(Phe) 7-[(3-amino-3-carboxypropyl)-4-demethylwyosine(37)-N(4)]-methyltransferase. 4-demethyl-7-[(3S)-3-amino-3-carboxypropyl]wyosine(37) in tRNA(Phe) + S-adenosyl-L-methionine = 7-[(3S)-3-amino-3-carboxypropyl]wyosine(37) in tRNA(Phe) + S-adenosyl-L-homocysteine + H(+)
- emodin O-methyltransferase. emodin + S-adenosyl-L-methionine = questin + S-adenosyl-L-homocysteine + H(+)
- 8-demethylnovobiocic acid C(8)-methyltransferase. 8-desmethylnovobiocic acid + S-adenosyl-L-methionine = novobiocic acid + S-adenosyl-L-homocysteine + H(+)
- demethyldecarbamoylnovobiocin O-methyltransferase. desmethyldescarbamoylnovobiocin + S-adenosyl-L-methionine = descarbamoylnovobiocin + S-adenosyl-L-homocysteine + H(+)
- 25S rRNA (adenine(2142)-N(1))-methyltransferase. adenosine(2142) in 25S rRNA + S-adenosyl-L-methionine = N(1)-methyladenosine(2142) in 25S rRNA + S-adenosyl-L-homocysteine + H(+)
- 25S rRNA (adenine(645)-N(1))-methyltransferase. adenosine(645) in 25S rRNA + S-adenosyl-L-methionine = N(1)-methyladenosine(645) in 25S rRNA + S-adenosyl-L-homocysteine + H(+)
- aklanonic acid methyltransferase. aklanonate + S-adenosyl-L-methionine = methyl aklanonate + S-adenosyl-L-homocysteine
- cobalt-precorrin-7 (C(5))-methyltransferase. Co-precorrin-7 + S-adenosyl-L-methionine = Co-precorrin-8X + S-adenosyl-L-homocysteine + H(+)
- tRNA(Phe) [7-(3-amino-3-carboxypropyl)wyosine(37)-O]-methyltransferase. 7-[(3S)-3-amino-3-carboxypropyl]wyosine(37) in tRNA(Phe) + S-adenosyl-L-methionine = 7-[(3S)-(3-amino-3-methoxycarbonyl)propyl]wyosine(37) in tRNA(Phe) + S-adenosyl-L-homocysteine
- (R,S)-reticuline 7-O-methyltransferase. (1) (S)-reticuline + S-adenosyl-L-methionine = (S)-laudanine + S-adenosyl-L-homocysteine + H(+). (2) (R)-reticuline + S-adenosyl-L-methionine = (R)-laudanine + S-adenosyl-L-homocysteine + H(+)

These make up enzyme class EC 2.1.1.-: Transferases > Transferring one-carbon groups > Methyltransferases. (part 2 of 3)
